Cct3 (MGI:MGI:104708)
GO-CAM causal activity model. Organism: Mus musculus.

Annotated activities:
- Cct3 acts causally upstream of or within binding of sperm to zona pellucida [direct assay: PMID 21880732]
- Cct3 has protein binding; input Rabl2; occurs in testis [physical interaction: PMID 23055941]
Other statements:
- Cct3 (located in cell body (part of sperm)) [direct assay: PMID 21880732]
- Cct3 (part of chaperonin-containing T-complex) [direct assay: PMID 7953530]
- Cct3 (part of zona pellucida receptor complex) [direct assay: PMID 21880732]